MNXR205327: reaction in the MetaNetX namespace

Reaction: 4-Pregnene-11Beta,17Alpha-Diol-3,20-Dione + NADP(+) + H2O = H(+) + 17alpha-hydroxyprogesterone + O2 + NADPH
Mass and charge balanced.
Compounds:
- 4-Pregnene-11Beta,17Alpha-Diol-3,20-Dione (MNXM1560518; vmhM:M00603), C21H30O4, charge 0, SMILES CC(=O)C1(O)CC[C@H]2[C@@H]3CCC4=CC(=O)CCC4(C)C3[C@H](O)CC21C
- NADP(+) (MNXM5; chebi:58349), C21H25N7O17P3, charge -3, SMILES NC(=O)C1=CC=C[N+]([C@@H]2O[C@H](COP(=O)([O-])OP(=O)([O-])OC[C@H]3O[C@@H](N4C=NC5=C4N=CN=C5N)[C@H](OP(=O)([O-])[O-])[C@@H]3O)[C@@H](O)[C@H]2O)=C1
- H2O (WATER; mnx:WATER), H2O, charge 0, SMILES [H]O[H]
- H(+) (MNXM1; mnx:PROTON), H, charge 1, SMILES [H+]
- 17alpha-hydroxyprogesterone (MNXM730450; chebi:17252), C21H30O3, charge 0, SMILES CC(=O)[C@@]1(O)CC[C@H]2[C@@H]3CCC4=CC(=O)CC[C@]4(C)[C@H]3CC[C@@]21C
- O2 (MNXM735438; chebi:15379), O2, charge 0, SMILES O=O
- NADPH (MNXM738702; chebi:57783), C21H26N7O17P3, charge -4, SMILES NC(=O)C1=CN([C@@H]2O[C@H](COP(=O)([O-])OP(=O)([O-])OC[C@H]3O[C@@H](N4C=NC5=C4N=CN=C5N)[C@H](OP(=O)([O-])[O-])[C@@H]3O)[C@@H](O)[C@H]2O)C=CC1

The same reaction in each source database:
- VMH HMR_1989: O2 + h + Nicotinamide adenine dinucleotide phosphate - reduced + 17alpha-hydroxyprogesterone => Water + Nicotinamide adenine dinucleotide phosphate + 4-Pregnene-11Beta,17Alpha-Diol-3,20-Dione
